Reaction: 4-acetamidophenol (MNXM1944) [side 1] = 4-acetamidophenol (MNXM1944) [side 2]
Mass and charge balanced. Transport between compartments.
Compounds:
- 4-acetamidophenol (MNXM1944; chebi:46195), C8H9NO2, charge 0, SMILES CC(=O)NC1=CC=C(O)C=C1

The same reaction in each source database:
- BiGG: Acetaminophen/paracetamol [cytosol] = Acetaminophen/paracetamol [extracellular]
- BiGG: Acetaminophen/paracetamol [endoplasmic reticulum] = Acetaminophen/paracetamol [cytosol]
- BiGG: Acetaminophen/paracetamol [model boundary] = Acetaminophen/paracetamol [extracellular]
- VMH: acetaminophen/ paracetamol [extracellular] => acetaminophen/ paracetamol [cytosol]
- VMH: acetaminophen/ paracetamol [cytosol] => acetaminophen/ paracetamol [endoplasmic reticulum]
- VMH: acetaminophen/ paracetamol [cytosol] => acetaminophen/ paracetamol [extracellular]
- VMH: acetaminophen/ paracetamol [cytosol] => acetaminophen/ paracetamol [periplasm]
- VMH: acetaminophen/ paracetamol [extracellular] => acetaminophen/ paracetamol [periplasm]

Names: Uptake of acetaminophen by enterocytes; Exchange reaction for acetaminophen in small intestinal lumen

Source identifiers: BiGG ACMPdt, BiGG ACMPitr, BiGG EX_acmp_e, VMH ACMPdt, VMH ACMPitr, VMH ACMPte, VMH ACMPtepp, VMH ACMPtex
MetaNetX MNXR154225
